Taleranol (USAN/INN)
KEGG drug D05992
Also called: beta-Zearalanol

Properties:
Formula: C18H26O5
Exact mass: 322.1780
Mol weight: 322.40

Efficacy:
Anabolic, Food additive (veterinary)

Comment:
Same as: C14753

Cross-references:
CAS: 42422-68-4
PubChem: 47207650
ChEBI: 35071
LigandBox: D05992
NIKKAJI: J16.878E
